Pathway figure: Common pathway (A) and higher-order independent pathway (B) models of the components of metabolic syndrome
Paper: A New Look at the Genetic and Environmental Coherence of Metabolic Syndrome Components. Matthew Panizzon, et al. Obesity (Silver Spring). ;23(12):2499-2507. PMC4701648, Figure 1

Caption: Common pathway (A) and higher-order independent pathway (B) models of the components of metabolic syndrome. Rectangles represent observed (measured) variables, ellipses represent latent phenotypes, and circles represent latent genetic and environmental variance components. For simplicity, shared/common environmental influences are not presented. Genetic and environmental influences for the higher-order factors are designated by the subscript “L”, whereas genetic and environmental influences for the physiological domains have numerical subscripts. Genetic and environmental influences that are specific to the observed variables are designated with the subscript “s”. BMI = body mass index. HDL = high density lipoprotein.
